Ligand: HRAS
Organism: Homo sapiens
Protein name: GTPase HRas

Receptors in cell-cell communication lists:
CAV1 (Caveolin-1): listed by CellTalkDB, EMBRACE (via LIANA), LIANA consensus, LRdb, OmniPath ligrecextra, Ramilowski 2015, connectomeDB2020, iTALK; plasma membrane ligand; literature supported; PMID 8621645
INSR (Insulin receptor): listed by CellTalkDB, EMBRACE (via LIANA), LIANA consensus, LRdb, OmniPath ligrecextra, Ramilowski 2015, connectomeDB2020, iTALK; plasma membrane ligand; literature supported; PMID 3109943
TLR9 (Toll-like receptor 9): listed by Baccin 2019 (via LIANA), CellTalkDB, EMBRACE (via LIANA), LIANA consensus, LRdb, OmniPath ligrecextra, Ramilowski 2015, iTALK; literature supported; PMID 12867418
AGTR1 (Type-1 angiotensin II receptor): listed by CellTalkDB, LIANA consensus, LRdb, OmniPath ligrecextra, Ramilowski 2015, connectomeDB2020, iTALK; plasma membrane ligand; literature supported; PMID 26198319, 32196115, 8753867
GRIN2D (Glutamate receptor ionotropic, NMDA 2D): listed by CellTalkDB, EMBRACE (via LIANA), LRdb, OmniPath ligrecextra, Ramilowski 2015, iTALK; literature supported; PMID 26198319, 32196115, 10862698
SDC2 (Syndecan-2): listed by CellTalkDB, EMBRACE (via LIANA), LRdb, OmniPath ligrecextra, Ramilowski 2015, iTALK; putative; stimulation; PMID 32196115, 15752734, 16997272
TLR2 (Toll-like receptor 2): listed by CellTalkDB, EMBRACE (via LIANA), LRdb, OmniPath ligrecextra, Ramilowski 2015, iTALK; literature supported; PMID 26198319, 32196115, 15496409, 15007072
C3W5P5: listed by OmniPath ligrecextra; PMID 12867418